# PDC
Organism: Homo sapiens
Identifier: P20941
Protein name: Phosducin

Regulation collected from pathway and interaction resources:
CAMK2A (Calcium/calmodulin-dependent protein kinase type II subunit alpha) acts on PDC [HPRD, HPRD-phos, PhosphoPoint, PhosphoSite, SIGNOR, iPTMnet; PMID 11331285, 2394752]
PRKACA (cAMP-dependent protein kinase catalytic subunit alpha) acts on PDC [HPRD, HPRD-phos, PhosphoPoint, PhosphoSite, iPTMnet; PMID 11331285, 2394752]
GRK2 (G protein-coupled receptor kinase 2) inhibits PDC [HPRD, PhosphoPoint, SIGNOR; PMID 10884381]
Signalling regulators without a cited paper, each activates PDC: PRKCZ [PhosphoNetworks, Wang]
Phosphorylation at Ser2 by CAMK2A [HPRD, KEA; PMID 11331285]
Phosphorylation at Ser21 by CAMK2A [HPRD, KEA; PMID 11331285, 2394752]; PRKACA [HPRD, KEA; PMID 11331285, 2394752]
Phosphorylation at Ser54 by CAMK2A [HPRD, KEA, SIGNOR; PMID 11331285]
Phosphorylation at Ser73 by CAMK2A [HPRD, KEA, SIGNOR; PMID 11331285, 2394752]; PRKACA [HPRD, KEA; PMID 11331285, 2394752]
Binding partners, no direction known: PSMC5 [BioGRID, HINT, Lit-BM-17; PMID 10753654, 15604093]

Intercellular roles and location: extracellular, intracellular